CTP biosynthesis via de novo pathway in Cupriavidus metallidurans (strain ATCC 43123 / DSM 2839 / NBRC 102507 / CH34) (Ralstonia metallidurans)

Class: Pyrimidine metabolism

Sub-pathway: UDP from UMP (UMPK route)
Step 1 of 1: Uridylate kinase, gene pyrH (Rmet_1437), UniProt Q1LNF6, EC 2.7.4.22
  UMP + ATP = UDP + ADP [RHEA:24400]
  Regulation: Inhibited by UTP.
  Location: Cytoplasm
  Evidence for the pathway: by sequence model

Sub-pathway: CTP from UDP
Step 2 of 2: CTP synthase, gene pyrG (Rmet_1052), UniProt Q1LPI8, EC 6.3.4.2
  UTP + L-glutamine + ATP + H2O = CTP + L-glutamate + ADP + phosphate + 2 H(+) [RHEA:26426]
  L-glutamine + H2O = L-glutamate + NH4(+) [RHEA:15889]
  UTP + NH4(+) + ATP = CTP + ADP + phosphate + 2 H(+) [RHEA:16597]
  Regulation: Allosterically activated by GTP, when glutamine is the substrate; GTP has no effect on the reaction when ammonia is the substrate. The allosteric effector GTP functions by stabilizing the protein conformation that binds the tetrahedral intermediate(s) formed during glutamine hydrolysis. Inhibited by the product CTP, via allosteric rather than competitive inhibition.
  Evidence for the pathway: by sequence model
